SHIP2 (Phosphatidylinositol 3,4,5-trisphosphate 5-phosphatase 2, D7PF45), Sus scrofa

Lipid metabolism enzyme curated in SwissLipids (SLP:000000861). Curated reactions: 1.

- 1,2-diacyl-sn-glycero-3-phospho-1D-myo-inositol-3,4,5-trisphosphate + H2O => phosphate + 1,2-diacyl-sn-glycero-3-phospho-1D-myo-inositol-3,4-bisphosphate [RHEA:25529]